A drug

Properties
  Formula: C29H28N4O11
  Exact mass: 608.1755
  Mol weight: 608.55

Efficacy
  Antineoplastic, Topoisomerase I inhibitor

Targets
  TOP1

Class
  Antineoplastic
  DG01529  Topoisomerase inhibitor
  DG01526  Topoisomerase I inhibitor

The drug described above: Edotecarin (USAN/INN)
KEGG drug D03954

Classification
  Drug groups > Antineoplastic > DG01529  Topoisomerase inhibitor > DG01526  Topoisomerase I inhibitor
  Target-based classification of drugs > Enzymes > Isomerases (EC5) > DNA topoisomerase > TOP1

Comment
  Rebeccamycin derivative

Cross-references
  CAS: 174402-32-5
  PubChem: 47205941
  LigandBox: D03954
